TBCB (tubulin folding cofactor B)
Signalling relations curated in SPIKE. Organism: Homo sapiens.

Upstream: ATM regulates (effect not stated) TBCB by phosphorylation [Matsuoka 2007, PMID 17525332]
Upstream: ATR regulates (effect not stated) TBCB by phosphorylation. Stokes et al (Comb Lab) [Stokes 2007, PMID 18077418]
Interacts with: USP7 (IP) [PMID 16713569]; TSPO (IP) [PMID 16713569]; TUBA4A (IP) [PMID 16713569]; GAN (Y2H) [PMID 16303566, 17145710]; PSMC2 (IP) [PMID 16713569]; CCT5 (IP) [PMID 16713569]